varespladib
Laticauda semifasciata, Comparative Toxicogenomics Database, MeSH C117948

Effects on cell and tissue processes:
- varespladib results in decreased phospholipase A2 activity (PMID 27571102)
